A KEGG ortholog group

Functional classification
* KEGG Orthology (KO) > Not Included in Pathway or Brite > Unclassified: metabolism > Enzymes with EC numbers
* Enzymes > 2. Transferases > 2.3  Acyltransferases > 2.3.2  Aminoacyltransferases > 2.3.2.15  this ortholog

The ortholog described above: glutathione gamma-glutamylcysteinyltransferase
KEGG ortholog K05941
EC: 2.3.2.15

Genes in model organisms
* Caenorhabditis elegans (nematode): pcs-1
* Arabidopsis thaliana (thale cress): PCS2, CAD1
* Schizosaccharomyces pombe (fission yeast): pcs2
* Oryza sativa japonica (Japanese rice): 4338799, 4339838

Cross-references
* GO: 0016756

References
* Sauge-Merle S et al. Enhanced toxic metal accumulation in engineered bacterial cells expressing Arabidopsis thaliana phytochelatin synthase. Appl Environ Microbiol 69:490-4 (2003) doi:10.1128/AEM.69.1.490-494.2003
